Organism: Nostoc punctiforme (strain ATCC 29133 / PCC 73102)

Sub-pathway: malonyl-CoA from acetyl-CoA
Step 1 of 1: Acetyl-coenzyme A carboxylase carboxyl transferase subunit alpha, gene accA (Npun_R1709), UniProt B2J1L9, EC 2.1.3.15
  N(6)-carboxybiotinyl-L-lysyl-[protein] + acetyl-CoA = N(6)-biotinyl-L-lysyl-[protein] + malonyl-CoA [RHEA:54728]
  Location: Cytoplasm
  Function: Component of the acetyl coenzyme A carboxylase (ACC) complex. First, biotin carboxylase catalyzes the carboxylation of biotin on its carrier protein (BCCP) and then the CO(2) group is transferred by the carboxyltransferase to acetyl-CoA to form malonyl-CoA.
  Evidence for the pathway: by sequence model
Step 1 of 1: Acetyl-coenzyme A carboxylase carboxyl transferase subunit beta, gene accD (Npun_R2799), UniProt B2IVE7, EC 2.1.3.15
  N(6)-carboxybiotinyl-L-lysyl-[protein] + acetyl-CoA = N(6)-biotinyl-L-lysyl-[protein] + malonyl-CoA [RHEA:54728]
  Cofactors: Zn(2+)
  Location: Cytoplasm
  Evidence for the pathway: by sequence model

Pathway: malonyl-CoA biosynthesis (lipid metabolism) in Nostoc punctiforme (strain ATCC 29133 / PCC 73102).
